Type: protein
Organism: Homo sapiens

Curated causal relations that act on it:
1. Ub:E2 (complex: E2 conjugating enzyme, Ubiquitin) up-regulates the activity of [this protein] by ubiquitination.
  Evidence (PMID 34199813; Homo sapiens): The ubiquitination process is mediated sequentially by three classes of enzymes consisting of a Ub-activating enzyme E1, a Ub-conjugating enzyme E2, and a Ub ligase E3. Ub is first activated by E1 in an adenosine 5′-triphosphate (ATP)-dependent manner t

Regulated entity: UHRF2
Identifier: Q96PU4
Protein name: E3 ubiquitin-protein ligase UHRF2